# Dihydrolipoic transacetylase (Acetyltransferase component of pyruvate dehydrogenase complex, dlat, UniProt B3DIV6)

Organism: not recorded
Cofactors: 2 (R)-lipoic acid
EC: 2.3.1.12

## Reactions catalysed
Coenzyme A + S-Acetyldihydrolipoamide-E <=> Acetyl-CoA + Protein N6-(dihydrolipoyl)lysine

## Function
The pyruvate dehydrogenase complex catalyzes the overall conversion of pyruvate to acetyl-CoA and CO(2).